Compound: Deinoxanthin
KEGG compound C16347

[Properties]
* Formula: C40H54O3
* Exact mass: 582.4073
* Mol weight: 582.855

[Reactions]
* 1'-Hydroxytorulene <=> Deinoxanthin (R07862)

[Classification]
* Lipids > PR  Prenol lipids > PR01 Isoprenoids > PR0107 C40 isoprenoids (tetraterpenes)

[Cross-references]
* PubChem: 47205655
* ChEBI: 80464
* LIPIDMAPS: LMPR01070182
* NIKKAJI: J1.026.689K
